Organism: Homo sapiens

Regulation collected from pathway and interaction resources:
- STAT3 (Signal transducer and activator of transcription 3) induces transcription of [this gene product] [TransmiR; PMID 25208211]

Target: hsa-miR-197-5p
Identifier: MIMAT0022691